Activation, 5-HT2A (Serotonin 2A) leads to Activate, PLC (Phospholipase C)
Key event relationship 1438, AOP-Wiki
Upstream event: Activation, 5-HT2A (Serotonin 2A)
Downstream event: Activate, PLC (Phospholipase C)

Part of:
- Network of SSRIs (selective serotonin reuptake inhibitors) (AOP 214)
- SSRI (Selective serotonin reuptake inhibitor) to hypertension (AOP 226)